Signaling through CD44: hyaluronan binding to a receptor such as CD44 or RHAMM will cause a conformational change in the receptor
Hyaluronan Regulates Cell Behavior: A Potential Niche Matrix for Stem Cells. Mairim Alexandra Solis, et al. Biochem Res Int. 2012;2012:346972. PMC3287012, F1

Signaling through CD44: hyaluronan binding to a receptor such as CD44 or RHAMM will cause a conformational change in the receptor. In the case of CD44, γ-secretase cleavage of the intracellular fragment can lead to phosphorylation of cellular components such as CaMK (calmodulin kinase). Clustering of the intracellular portion of CD44 with cellular proteins such as merlin, Src, and PKC leads to downstream activation of the Raf/MEK/ERK pathway, enhancing cell proliferation. Alternatively, activation with ankyrin, ERM, or Vav2/Tiam1 leads to F-actin activation and cytoskeletal rearrangement, membrane ruffling, and cell motility. Hyaluronan signaling also regulates cell migration and adhesion through interaction of PI3K and activation of the focal adhesion complex. PI3K activation by hyaluronan signaling, when incorporated with the Akt pathway, may also lead to MDR and cell survival.

Text mining of the figure suggests these Homo sapiens genes: CD44, MICE, LPA, ADAM10, ADAM17, TGFBR1, HGF, SF, RHO, CDC37, PTEN
